Potential mechanisms of PD-1-directed immunotherapy
Role of PD-1 co-inhibitory pathway in HIV infection and potential therapeutic options. Vijayakumar Velu, et al. Retrovirology. 2015;12:14. PMC4340294, F3

Potential mechanisms of PD-1-directed immunotherapy. Blockade of PD-1 pathway helps to restore T and B cell functions during chronic SIV infection. Type I IFN responses are inhibited in the blood and colorectal tissue compartments of SIV-infected Rhesus macaques following in vivo PD-1 blockade. Reduced type I IFN signaling was associated with enhanced expression of intestinal epithelial tight junction-associated genes and with a profound decrease in plasma LPS levels and associated immune activation, suggesting a possible gut repair and decreased pathogenic microbial translocation from gut into the blood. PD-1 blockade enhanced immunity against gut-resident pathogenic bacteria, control of gut-associated pathogenic opportunistic infections, which enhances survival of SIV-infected non-human primates.
